butane monooxygenase beta subunit
KEGG ortholog K21318
Symbol: bmoY
EC: 1.14.13.230

Reactions catalysed:
  Butane + NADH + H+ + Oxygen <=> 1-Butanol + NAD+ + H2O (R11448)

Pathways:
  Butanoate metabolism (map00650)
  Metabolic pathways (map01100)
  Microbial metabolism in diverse environments (map01120)
  Degradation of aromatic compounds (map01220)
